lacidipine
Oryctolagus cuniculus, Comparative Toxicogenomics Database, MeSH C060285

Effects on cell and tissue processes:
- lacidipine results in decreased monoatomic ion transport, in Ear, Arteries (PMID 1691398)
- lacidipine inhibits the reaction [Calcium results in increased vasoconstriction], in Ear, Arteries (PMID 1691398)
